cell wall mannoprotein
KEGG ortholog K26550
Symbol: PIR

[Functional classification]
  KEGG Orthology (KO) > Not Included in Pathway or Brite > Unclassified: signaling and cellular processes > Structural proteins

[Genes in model organisms]
  Saccharomyces cerevisiae (budding yeast): CIS3, HSP150, PIR5, PIR3, PIR1

[Cross-references]
  GO: 0005199

[References]
  Mrsa V and Tanner W. Role of NaOH-extractable cell wall proteins Ccw5p, Ccw6p, Ccw7p and Ccw8p (members of the Pir protein family) in stability of the Saccharomyces cerevisiae  cell wall.
